Anaplerotic Reactions in Escherichia coli O103:H2 str. 12009
Subsystem of iECO103_1326, a genome-scale metabolic model of Escherichia coli O103:H2 str. 12009. It holds 8 reactions and 10 genes.

1. Isocitrate lyase (ICL), EC 4.1.3.1
   Isocitrate → Glyoxylate + Succinate  (cytosol)
   Genes: aceA [ECO103_4759]

2. Malate synthase (MALS), EC 2.3.3.9
   Acetyl-CoA + Glyoxylate + H2O → Coenzyme A + H+ + L-Malate  (cytosol)
   Genes: aceB [ECO103_4758] or glcB [ECO103_3652]

3. Malic enzyme (NAD) (ME1), EC 1.1.1.38, 1.1.1.39
   L-Malate + Nicotinamide adenine dinucleotide → CO2 + Nicotinamide adenine dinucleotide - reduced + Pyruvate  (cytosol)
   Genes: sfcA [ECO103_1608]

4. Malic enzyme (NADP) (ME2), EC 1.1.1.40
   L-Malate + Nicotinamide adenine dinucleotide phosphate → CO2 + Nicotinamide adenine dinucleotide phosphate - reduced + Pyruvate  (cytosol)
   Genes: maeB [ECO103_2972]

5. Inorganic diphosphatase (PPA), EC 3.6.1.1
   H2O + Diphosphate → H+ + 2 Phosphate  (cytosol)
   Genes: surE [ECO103_3286] or ppa [ECO103_5023] or ppx [ECO103_3019]

6. Inorganic triphosphatase (PPA2), EC 3.6.1.25
   H2O + Inorganic triphosphate → H+ + Phosphate + Diphosphate  (cytosol)
   Genes: ppx [ECO103_3019] or surE [ECO103_3286]

7. Phosphoenolpyruvate carboxylase (PPC), EC 4.1.1.31
   CO2 + H2O + Phosphoenolpyruvate → H+ + Oxaloacetate + Phosphate  (cytosol)
   Genes: ppc [ECO103_4712]

8. Phosphoenolpyruvate carboxykinase (PPCK), EC 4.1.1.49
   ATP + Oxaloacetate → ADP + CO2 + Phosphoenolpyruvate  (cytosol)
   Genes: pck [ECO103_4121]